# Red blood cells
Organism: Homo sapiens
Source: Vesiclepedia, tissue

Members (413):
A1BG, A2M, ACAT2, ACHE, ACLY, ACP1, ACSL4, ACTB, ACTC1, ACTN1, ACTN2, ADD1, ADD2, ADSL, AGO2, AGT, AHCY, AHSG, AK1, AKR1C4, ALAD, ALB, ALDH16A1, ALDH1A1, ALDH3B1, ALDH9A1, ALDOA, AMY1A, AMY1B, AMY1C, ANK1, ANXA1, ANXA2, ANXA7, AP2A1, AP2B1, AP2M1, APCS, APEH, APOA1, APOC3, APOD, APOE, APOH, APOL1, AQP1, ARF3, ARG1, ART4, ATIC
ATP1A1, ATP2B4, ATP5F1A, ATP5MF, ATP6AP1, ATP6V0A1, ATP6V0D1, ATP6V1A, ATP6V1B2, ATP7A, AZGP1, BCAM, BLMH, BLVRA, BLVRB, BPGM, BROX, BSG, C1QB, C1QC, C1R, C1S, C1orf198, C3, C4BPA, C8B, C9, CA1, CA3, CAB39, CAMP, CAND1, CAPN1, CAPN5, CAPZA2, CAPZB, CARM1, CASP14, CAT, CBR1, CCS, CCT2, CCT4, CCT5, CCT6A, CCT7, CCT8, CD14, CD55, CD58
CD59, CD5L, CD82, CD99, CDC42, CETP, CFL1, CHMP2A, CHMP6, CLDND1, CLIC1, CLTA, CLTC, CLU, CMBL, CNP, CNRIP1, COL1A1, COPS3, COPS4, CP, CPNE3, CTSD, CYB5R3, CYBRD1, CYSTM1, DAAM1, DARS1, DCXR, DDI2, DERA, DIAPH1, DMTN, DNAJB2, DNASE1L1, DNPEP, DSC1, DSG1, DSP, EEF1A1, EHBP1L1, EIF4A1, EIF5A, ENO1, ENO2, EPB41, ERMAP, ESD, EZR, F11R
FABP5, FAH, FBXO7, FCGBP, FCN2, FCN3, FERMT3, FGA, FGB, FGG, FLG2, FLOT1, FLOT2, FN1, FN3K, G6PD, GAPDH, GCLC, GDI1, GDI2, GFUS, GGCT, GLIPR2, GLO1, GLRX, GMPR, GNAI2, GNAI3, GNAS, GNB1, GNB2, GOLGA3, GOT1, GPI, GRHPR, GSN, GSR, GSS, GSTO1, GSTP1, GYPA, GYPC, H2BC3, H4C4, HAGH, HBA2, HBB, HBD, HBG1, HBG2
HEBP1, HMBS, HP, HPR, HPRT1, HSP90AA1, HSPA1A, HSPA1B, HSPA8, ICAM4, IST1, ITGA2B, ITGB3, JCHAIN, KEL, KLKB1, KPRP, LAMP1, LAMTOR4, LANCL1, LBP, LCN1, LCP1, LDHA, LDHB, LGALS3, LGALS3BP, LGALS9, LNPEP, LRRC57, LTA4H, LXN, LYZ, MB, MDH1, MPP1, MSN, MYBPC3, MYH9, MYO1C, NAPA, NAPG, NIF3L1, NME1, NNT, NSFL1C, OGDH, OLA1, ORM1, ORM2
OTUB1, OXSR1, PA2G4, PAFAH1B3, PAICS, PARK7, PCMT1, PDCD6IP, PEBP1, PFKL, PGAM1, PGD, PGK1, PGK2, PGLS, PI4K2A, PIP, PIP4K2A, PKLR, PKP1, PLG, PLSCR1, PLSCR4, PLTP, PNP, PON1, PPIA, PPP2CB, PPP2R1A, PRDX1, PRDX2, PRDX6, PRKACA, PRKAR1A, PROS1, PRPS1, PSMA1, PSMA2, PSMA3, PSMA4, PSMA5, PSMA6, PSMA7, PSMB1, PSMB2, PSMB3, PSMB4, PSMB5, PSMB6, PSMB7
PSMC2, PSMC3, PSMC6, PSMD2, PSMD5, PSMD9, PSME1, PSME2, PTPA, PYCR3, RAB10, RAB11B, RAB14, RAB1A, RAB1B, RAB4A, RAB5B, RAB5C, RAB6B, RAB8A, RAD23A, RALA, RAN, RAP1B, RAP2B, RDX, RHAG, RHCE, RHOA, RNF123, RNH1, RP2, RPIA, RTCA, RUVBL1, RUVBL2, S100A6, S100A7, S100A8, S100A9, SAA4, SDCBP, SEC14L4, SELENBP1, SEMA7A, SERPINA4, SERPINB1, SERPINB12, SERPINB3, SERPINC1
SERPIND1, SERPING1, SHROOM3, SLC14A1, SLC25A4, SLC29A1, SLC2A1, SLC40A1, SLC43A2, SLC4A1, SNAP23, SNCA, SOD1, SPTA1, SPTB, SRI, ST13, STEAP3, STIP1, STOM, STX4, STX7, STXBP2, SVIP, SYNGR2, TALDO1, TANGO2, TBC1D24, TCP1, TF, TFG, TFRC, TGM2, TGM3, TKFC, TKT, TMOD1, TMT1A, TPI1, TPM1, TPP2, TSG101, TXN, TXNL1, TXNRD1, UBA1, UBAC1, UBE2N, UBXN6, UGP2
USP14, USP5, VAT1, VCP, VPS4B, VWF, XPO7, YOD1, YWHAB, YWHAE, YWHAG, YWHAZ, ZG16B